PLD1 (Homo sapiens): relations recorded in KEGG
These relations were computed from reaction records, so a cited paper may support only one of the underlying steps.

PLD1 catalyses a step that follows the step catalysed by GPLD1; PIGG.
PLD1 catalyses a step that precedes the step catalysed by CHDH [PMID 8530346, 11481335, 15321791, 20359546, 23906661]; LRAT; PIGG.